Activation of SMO

Organism: Homo sapiens
Source: Reactome R-HSA-5635838

Activation of the transmembrane protein SMO in response to Hh stimulation is a major control point in the Hh signaling pathway (reviewed in Ayers and Therond, 2010; Jiang and Hui, 2008). In the absence of ligand, SMO is inhibited in an unknown manner by the Hh receptor PTCH. PTCH regulates SMO in a non-stoichiometric manner and there is little evidence that endogenous PTCH and SMO interact directly (Taipale et al, 2002; reviewed in Huangfu and Anderson, 2006). PTCH may regulate SMO activity by controlling the flux of sterol-related SMO agonists and/or antagonists, although this has not been fully substantiated (Khaliullina et al, 2009; reviewed in Rohatgi and Scott, 2007; Briscoe and Therond, 2013).
PTCH-mediated inhibition of SMO is relieved upon ligand stimulation of PTCH, but the mechanisms for this relief are again unknown. SMO and PTCH appear to have opposing localizations in both the 'off' and 'on' state, with PTCH exiting and SMO entering the cilium upon Hh pathway activation (Denef et al, 2000; Rohatgi et al, 2007; reviewed in Goetz and Anderson, 2010; Hui and Angers, 2011). Activation of SMO involves a conserved phosphorylation-mediated conformational change in the C-terminal tails that destabilizes an intramolecular interaction and promotes the interaction between adjacent tails in the SMO dimer. In Drosophila, this phosphorylation is mediated by PKA and CK1, while in vertebrates it appears to involve ADRBK1/GRK2 and CSNK1A1. Sequential phosphorylations along multiple serine and threonine motifs in the SMO C-terminal tail appear to allow a graded response to Hh ligand concentration in both flies and vertebrates (Zhao et al, 2007; Chen et al, 2010; Chen et al, 2011). In flies, Smo C-terminal tail phosphorylation promotes an association with the Hedgehog signaling complex (HSC) through interaction with the scaffolding kinesin-2 like protein Cos2, activating the Fu kinase and ultimately releasing uncleaved Ci from the complex (Zhang et al, 2005; Ogden et al, 2003; Lum et al, 2003; reviewed in Mukhopadhyay and Rohatgi, 2014). In vertebrates, SMO C-terminal tail phosphorylation and conformational change is linked to its KIF7-dependent ciliary accumulation (Chen et al, 2011; Zhao et al, 2007; Chen et al, 2010). In the cilium, SMO is restricted to a transition-zone proximal region known as the EvC zone (Yang et al, 2012; Blair et al, 2011; Pusapati et al, 2014; reviewed in Eggenschwiler 2012). Both SMO phosphorylation and its ciliary localization are required to promote the Hh-dependent dissociation of the GLI:SUFU complex, ultimately allowing full-length GLI transcription factors to translocate to the nucleus to activate Hh-responsive genes (reviewed in Briscoe and Therond, 2013).
References, PMID: 10966113, 19906846, 16459297, 19081070, 17641202, 14636583, 12192414, 21356043, 21695114, 22986504, 15691767, 16339192, 23719536, 21801010, 17762891, 20395968, 17960137, 24845016, 24582806, 22981989, 23079593, 14614827, 20844016, 20412775

Parent pathway: Hedgehog 'on' state

Steps, following the curated links (steps without a link are placed after those that make their inputs):

(1) SMO dimer binds ARRB and KIF3A
KIF3A [cytosol] + SMO dimer [endocytic vesicle membrane] + ARRB [cytosol] => SMO dimer:ARRB:KIF3A [endocytic vesicle membrane]
Beta-arrestin 1 and 2 (ARRB1 and 2) and the anterograde motor protein KIF3A bind to SMO and may be required for its ciliary accumulation after Hh stimulation (Kovacs et al, 2008; Barakat et al, 2013).
Where:
  SMO dimer = complex of 2 SMO
  ARRB = any of ARRB1, ARRB2
  SMO dimer:ARRB:KIF3A = complex of KIF3A, SMO dimer, ARRB
References, PMID: 23877428, 18497258
Followed by: step 2

(2) SMO translocates to the cilium
SMO dimer [endocytic vesicle membrane] => SMO dimer [ciliary membrane]
Activated by: Hh-Npp:BOC:PTCH1 [ciliary membrane] | Hh-Npp:GAS1:PTCH [ciliary membrane] | GAS8 (DRC4) [cytosol] | Hh-Npp:CDON:PTCH [ciliary membrane] | SMO dimer:ARRB:KIF3A [endocytic vesicle membrane] (active unit: ARRB, KIF3A)
Binding of ligand to the PTCH receptor activates the Hh signaling pathway and results in the accumulation of SMO in the primary cilium (Denef et al, 2000; Corbit et al, 2005; Rohatgi et al, 2007; Milenkovic et al, 2009; Wang et al, 2009; Wilson et al, 2009; reviewed in Briscoe and Therond, 2013). Neither the mechanism for how PTCH represses SMO in the absence of ligand nor how this relief is lifted upon pathway activation are fully understood, however SMO translocation to the cilium appears to depend upon complex formation with beta-arrestin proteins and the anterograde motor protein KIF3A (Chen et al, 2004; Kovacs et al, 2008). GAS8, a SMO- and microtubule-binding protein, is also required for the ciliary localization of SMO, although the mechanism is not clear (Evron et al, 2011; reviewed in Evron et al, 2012). In response to pathway activation, SMO is phosphorylated in a CKI- and ADRBK1/GRK2-dependent fashion and undergoes a conformational change, both of which are required for downstream pathway activation; accumulation of SMO in the cilium is in itself not sufficient (Chen et al, 2011; Zhao et al, 2007; Chen et al, 2010; Rohatgi et al, 2009). In the primary cilium, SMO interacts with the Ellis-van Creveld syndrome proteins 1 and 2 (EVC1 and 2) in a SMO phosphorylation-dependent manner, and the interaction with EVC1 and 2 is required for downstream signal propagation (Yang et al, 2012; Dorn et al, 2012; Capparos-Martin et al, 2013; Pusapati et al, 2014; Yang et al, 2012). SMO activation results in the concentration of SUFU and the GLI proteins in the cilium, the dissociation of the SUFU:GLI complex and the nuclear accumulation of the full length activator form of the GLI proteins (reviewed in Briscoe and Therond, 2013).
Where:
  Hh-Npp:BOC:PTCH1 = complex of BOC:PTCH1, Hh-Npp
  BOC:PTCH1 = complex of BOC, PTCH1
  Hh-Npp = any of SHH(34-?), DHH(23-?), IHH
  Hh-Npp:GAS1:PTCH = complex of Hh-Npp, PTCH1, GAS1
  Hh-Npp:CDON:PTCH = complex of CDON, Hh-Npp, PTCH1
References, PMID: 10966113, 17641202, 16136078, 19196978, 22277298, 21695114, 22986504, 23719536, 19365551, 19218434, 17960137, 24582806, 19948480, 15618519, 22981989, 23026747, 21659505, 20844016, 18497258
Followed by: step 3

(3) CSNK1A1 binds SMO dimer
SMO dimer [ciliary membrane] + CSNK1A1 [cilium] => SMO dimer:CSNK1A1 [ciliary membrane]
Activation of SMO in vertebrate cells depends upon its sequential phosphorylation by CSNK1A1/CK1alpha and ADRBK1/GRK2 kinases. Phosphorylation is thought to promote a conformational change in the SMO C-terminal tails, destabilizing an intramolecular interaction within the tail and promoting a more open conformation that brings the two tails of the SMO dimer into closer proximity (Chen et al, 2010; Chen et al, 2011; Wilson et al, 2009). This mechanism parallels the activation of Smo in Drosophila, where phosphorylation of consensus PKA and CK1 sites in the C-terminus promotes conformational change (Zhao et al, 2007). In both Drosophila and vertebrates, the kinases interact with SMO as assessed by co-precipitation (Zhao et al, 2007; Chen et al, 2010; Chen et al, 2011). In vertebrate cells, SHH stimulation appears to promote a 2-step activation of SMO. In the first step, CSNK1A1 binds to the C-terminal tails in the closed conformation. Initial CSNK1A1-mediated phosphorylation promotes the open conformation and increases the binding affinity of both CSNK1A1 and ADRBK1/GRK2 for the SMO tail, establishing a positive feedback loop to enhance SMO phosphorylation (Chen et al, 2010; Chen et al, 2011; Meloni et al 2006; Philipp et al, 2008). CSNK1A1 accumulates in the primary cilium in an SHH-dependent manner, and the kinetics of SMO phosphorylation are faster there than in the whole cell. Phosphorylation also depends on the kinesin II ciliary motor KIF3A, and promotes the ciliary accumulation of SMO, possibly in a ARRB-dependent manner (Chen et al, 2011; Meloni et al, 2006).
Where:
  SMO dimer:CSNK1A1 = complex of SMO dimer, CSNK1A1
References, PMID: 19365551, 16908539, 18815277, 17960137, 21695114, 20844016
Followed by: step 4

(4) CSNK1A1 phosphorylates SMO dimer
8 ATP [cilium] + SMO dimer:CSNK1A1 [ciliary membrane] => 8 ADP [cilium] + pS588,S590, T593, S595-SMO dimer:CSNK1A1 [ciliary membrane]
Catalysed by: SMO dimer:CSNK1A1 [ciliary membrane], protein serine/threonine kinase activity (active unit: CSNK1A1) (EC 2.7.11.-)
Initial activation of SMO in response to HH occurs with the CSNK1A1-mediated phosphorylation of serine and threonine residues in the C-terminal tail. While many potential CSNK1A1 target residues have been identified in in vitro assays, residues S588, S590, T593 and S595 in the S0 region appear to be the most critical for function (Chen et al, 2011). Initial phosphorylation increases the affinity of the C-terminal tail for both CSNK1A1 and ADRBK1/GRK2, establishing a positive feedback mechanism that promotes further phosphorylation. CSNK1A1 and ADRBK1-mediated phosphorylation is thought to promote an open, activated conformation of the C-terminal tails, analogous to that in Drosophila Smo upon pathway activation (Chen et al, 2011; Chen et al, 2010; Zhao et al, 2007).
Where:
  pS588,S590, T593, S595-SMO dimer:CSNK1A1 = complex of pS588, S590, T593, S595-SMO dimer, CSNK1A1
  pS588, S590, T593, S595-SMO dimer = complex of 2 pS588, S590, T593, S595-SMO
  pS588, S590, T593, S595-SMO: with O-phospho-L-serine at 588, O-phospho-L-serine at 590, O-phospho-L-threonine at 593, O-phospho-L-serine at 595
References, PMID: 17960137, 21695114, 20844016
Followed by: step 5

(5) ADRBK1 binds phosphorylated SMO dimer
pS588,S590, T593, S595-SMO dimer:CSNK1A1 [ciliary membrane] + GRK2 [cilium] => pS588, S590, T593, S595-SMO dimer:CSNK1A1:ADRBK1 [ciliary membrane]
Initial binding and phosphorylation of the SMO C-terminal tail by CSNK1A1 increases the affinity of the tail for ADRBK1/GRK2. Like CSNK1A1, ADRBK1 phosphorylates multiple sites in the SMO tail in a Hh-dependent manner, and this phosphorylation is required for a conformational change that promotes closer association of the two tails in the SMO dimer, analogous to what is seen in Drosophila (Chen et al, 2011; Chen et al, 2010; Zhao et al, 2007; Meloni et al, 2006; Philipp et al, 2008).
Where:
  pS588, S590, T593, S595-SMO dimer:CSNK1A1:ADRBK1 = complex of pS588,S590, T593, S595-SMO dimer:CSNK1A1, GRK2
References, PMID: 16908539, 18815277, 17960137, 21695114, 20844016
Followed by: step 6

(6) ADRBK1 phosphorylates SMO dimer
6 ATP [cilium] + pS588, S590, T593, S595-SMO dimer:CSNK1A1:ADRBK1 [ciliary membrane] => 6 ADP [cilium] + p6S, T-SMO dimer:CSNK1A1:ADRBK1 [ciliary membrane]
Catalysed by: pS588, S590, T593, S595-SMO dimer:CSNK1A1:ADRBK1 [ciliary membrane], protein serine/threonine kinase activity (active unit: GRK2) (EC 2.7.11.-)
ADRBK1 phosphorylates the SMO C-terminal tail after initial phosphorylation by CSNK1A1. Phosphorylation promotes an open, activated conformation of the C-terminal tails, allowing an intramolecular interaction between tails of adjacent monomers in the SMO dimer. This Hh-dependent conformational change is required for downstream signal propagation (Chen et al, 2011; Chen et al, 2010; Zhao et al, 2007; Meloni et al, 2006; Philipp et al, 2008; reviewed in Briscoe and Therond, 2013). In Drosophila, Smo C-terminal tail phosphorylation promotes an association with the Hedgehog signaling complex (HSC) through interaction with the scaffolding kinesin-2 like protein Cos2, and ultimately results in the release of full-length Ci from the complex (Zhang et al, 2005; Ogden et al, 2003; Lum et al, 2003; reviewed in Mukhopadhyay and Rohatgi, 2014). How Hh signal is transmitted from activated SMO to downstream components in vertebrate cells is not fully established
Where:
  p6S, T-SMO dimer:CSNK1A1:ADRBK1 = complex of p6S, T-SMO dimer, GRK2, CSNK1A1
  p6S, T-SMO dimer = complex of 2 pS588, S590, T593, S595, S611, S615, S616-SMO
  pS588, S590, T593, S595, S611, S615, S616-SMO: with O-phospho-L-serine at 588, O-phospho-L-serine at 590, O-phospho-L-threonine at 593, O-phospho-L-serine at 595, O-phospho-L-serine at 611, O-phospho-L-serine at 615, O-phospho-L-serine at 616
References, PMID: 16908539, 16630821, 18815277, 17960137, 24845016, 14636583, 21695114, 15691767, 14614827, 23719536, 24925320, 20844016
Followed by: step 7

(7) CSNK1A1 and ADRBK1 dissociate from p-SMO dimer
p6S, T-SMO dimer:CSNK1A1:ADRBK1 [ciliary membrane] => p6S, T-SMO dimer [ciliary membrane] + GRK2 [cilium] + CSNK1A1 [cilium]
After phosphorylating the SMO dimer, CSNK1A1 and ADRBK1 presumably dissociate, although this has not been demonstrated explicitly (Chen et al, 2011).
References, PMID: 21695114
Followed by: step 8

(8) EVC2:EVC binds p-SMO
p6S, T-SMO dimer + EVC2:EVC => p6S, T-SMO dimer:EVC2:EVC
Location: ciliary membrane
EVC2 and EVC are components of a complex that localizes to the base of the cilium in a so-called EvC zone just distal to the transition zone. Mutations in the genes for EVC2 and EVC are associated with the ciliopathy Ellis van Creveld syndrome and result in an abrogated response to stimulation by Hh, making EVC2 and EVC positive regulators of Hh signaling (Blair et al, 2011; Dorn et al, 2012; Caparros-Martin et al, 2013). The EVC2:EVC complex interacts with SMO in the cilium after Hh stimulation and restricts SMO localization to the EvC zone (Dorn et al, 2012; Yang et al, 2012; Caparros-Martin et al, 2013). Disruption of the EVC2:EVC complex does not interfere with SMO ciliary localization or its activation by CSNK1A1 and ADRBK1, but prevents the Hh-dependent localization of the GLI transcription factors to the tip of the cilium and abrogates the dissociation of the GLI:SUFU complex (Dorn et al, 2012; Yang et al, 2012; Caparros-Martin et al, 2013). These events are required for the activation of the GLI transcription factors in response to ligand stimulation. Localization of the EVC2:EVC complex to the EVC zone depends on an interaction between the EVC2 W peptide (a stretch of 43 amino-acids in the C-terminal tail that is missing in a disease associated EVC2-variant), and the IQCE:EFCAB7 complex. Abrogation of this interaction causes the EVC2:EVC complex to localize along the length of the cilium and disrupts production and nuclear translocation of the full length GLI2 transcriptional activator (Pusapati et al, 2014). How the Hh signal is transmitted from the SMO:EVC2:EVC complex to downstream components is not known.
Where:
  EVC2:EVC = complex of EVC, EVC2
  p6S, T-SMO dimer:EVC2:EVC = complex of p6S, T-SMO dimer, EVC2:EVC
References, PMID: 24582806, 22981989, 23026747, 21356043, 22986504

(9) EFCAB7:IQCE binds EVC2:EVC
EVC2:EVC [ciliary membrane] + EFCAB7:IQCE [cilium] => IQCE:EFCAB7:EVC2:EVC [ciliary membrane]
IQCE and EFCAB7 are ciliary proteins that are required to restrict the EVC2:EVC complex to the 'EVC region' at the base of the cilium, just distal to the transition zone (Pusapati et al, 2014). EVC2 and EVC are transmembrane proteins that form a ciliary-localized complex that is a positive regulator of Hh signal transduction. The EVC2:EVC complex appears to act downstream of both SMO ciliary localization and its activation by CSNK1A1 and ADRBK1, and is required for the dissociation of the GLI:SUFU complex at the ciliary tip, although the mechanism for this is not known (Blair et al, 2011; Dorn et al, 2012; Capparos-Martin et al, 2013; Pusapati et al, 2014). EVC2 interacts with the IQCE:EFCAB7 subcomplex through the so called 'W-peptide', a stretch of amino acids in the intracellular tail that is deleted in the ciliopathy Weyers Acrofacial Dysostosis. Deletion of the W-peptide results in mislocalization of EVC2 throughout the length of the cilium, rather than being concentrated in the 'EVC zone' (Pusapati et al, 2014; Dorn et al, 2012; Capparos-Martin et al, 2011). EVC2:EVC localization to the EVC region, mediated by the IQCE:EFCAB7 complex and the W-peptide, is required for the Hh-dependent activation of full-length GLI2, but does not appear to critical for the regulation of GLI3R levels, suggesting a bifurcation of the pathway (Pusapati et al, 2014).
Where:
  EFCAB7:IQCE = complex of IQCE, EFCAB7
  IQCE:EFCAB7:EVC2:EVC = complex of EVC2:EVC, EFCAB7:IQCE
References, PMID: 24582806, 22981989, 23026747, 21356043

Participating genes (18): ARRB1, ARRB2, BOC, CDON, CSNK1A1, DHH, DRC4, EFCAB7, EVC, EVC2, GAS1, GRK2, IHH, IQCE, KIF3A, PTCH1, SHH, SMO